Organism: Homo sapiens

## Subunits
5-azacytidine-induced protein 2 (AZI2, UniProt Q9H6S1). Adapter protein which binds TBK1 and IKBKE playing a role in antiviral innate immunity. Activates serine/threonine-protein kinase TBK1 and facilitates its oligomerization. Enhances the phosphorylation of NF-kappa-B p65 subunit RELA by TBK1. Promotes TBK1-induced as well as TNF-alpha or PMA-induced activation of NF-kappa-B. Participates in IFNB promoter activation via TICAM1.
Hsp90 co-chaperone Cdc37 (CDC37, UniProt Q16543). Co-chaperone that binds to numerous kinases and promotes their interaction with the Hsp90 complex, resulting in stabilization and promotion of their activity
Heat shock protein HSP 90-alpha (HSP90AA1, UniProt P07900). Molecular chaperone that promotes the maturation, structural maintenance and proper regulation of specific target proteins involved for instance in cell cycle control and signal transduction. Undergoes a functional cycle that is linked to its ATPase activity which is essential for its chaperone activity. This cycle probably induces conformational changes in the client proteins, thereby causing their activation. Interacts dynamically with various co-chaperones that modulate its substrate recognition, ATPase cycle and chaperone function (PubMed:11274138, PubMed:15577939, PubMed:15937123, PubMed:27353360, PubMed:29127155). Engages with a range of client protein classes via its interaction with various co-chaperone proteins or complexes, that act as adapters, simultaneously able to interact with the specific client and the central chaperone itself (PubMed:29127155). Recruitment of ATP and co-chaperone followed by client protein forms a functional chaperone. After the completion of the chaperoning process, properly folded client protein and co-chaperone leave HSP90 in an ADP-bound partially open conformation and finally, ADP is released from HSP90 which acquires an open conformation for the next cycle (PubMed:27295069, PubMed:26991466). Apart from its chaperone activity, it also plays a role in the regulation of the transcription machinery. HSP90 and its co-chaperones modulate transcription at least at three different levels (PubMed:25973397). In the first place, they alter the steady-state levels of certain transcription factors in response to various physiological cues(PubMed:25973397). Second, they modulate the activity of certain epigenetic modifiers, such as histone deacetylases or DNA methyl transferases, and thereby respond to the change in the environment (PubMed:25973397). Third, they participate in the eviction of histones from the promoter region of certain genes and thereby turn on gene expression (PubMed:25973397). Binds bacterial lipopolysaccharide (LPS) and mediates LPS-induced inflammatory response, including TNF secretion by monocytes (PubMed:11276205). Antagonizes STUB1-mediated inhibition of TGF-beta signaling via inhibition of STUB1-mediated SMAD3 ubiquitination and degradation (PubMed:24613385).
Heat shock protein HSP 90-beta (HSP90AB1, UniProt P08238). Molecular chaperone that promotes the maturation, structural maintenance and proper regulation of specific target proteins involved for instance in cell cycle control and signal transduction. Undergoes a functional cycle that is linked to its ATPase activity. This cycle probably induces conformational changes in the client proteins, thereby causing their activation. Interacts dynamically with various co-chaperones that modulate its substrate recognition, ATPase cycle and chaperone function.
TRAF family member-associated NF-kappa-B activator (TANK, UniProt Q92844). Adapter protein involved in I-kappa-B-kinase (IKK) regulation which constitutively binds TBK1 and IKBKE playing a role in antiviral innate immunity. Acts as a regulator of TRAF function by maintaining them in a latent state. Blocks TRAF2 binding to LMP1 and inhibits LMP1-mediated NF-kappa-B activation. May control negatively TRAF2-mediated NF-kappa-B activation signaled by CD40, TNFR1 and TNFR2.
Serine/threonine-protein kinase TBK1 (TBK1, UniProt Q9UHD2), EC 2.7.11.1. Serine/threonine kinase that plays an essential role in regulating inflammatory responses to foreign agents. Following activation of toll-like receptors by viral or bacterial components, associates with TRAF3 and TANK and phosphorylates interferon regulatory factors (IRFs) IRF3 and IRF7 as well as DDX3X. This activity allows subsequent homodimerization and nuclear translocation of the IRFs leading to transcriptional activation of pro-inflammatory and antiviral genes including IFNA and IFNB. In order to establish such an antiviral state, TBK1 form several different complexes whose composition depends on the type of cell and cellular stimuli. Thus, several scaffolding molecules including FADD, TRADD, MAVS, AZI2, TANK or TBKBP1/SINTBAD can be recruited to the TBK1-containing-complexes. Under particular conditions, functions as a NF-kappa-B effector by phosphorylating NF-kappa-B inhibitor alpha/NFKBIA, IKBKB or RELA to translocate NF-Kappa-B to the nucleus. Restricts bacterial proliferation by phosphorylating the autophagy receptor OPTN/Optineurin on 'Ser-177', thus enhancing LC3 binding affinity and antibacterial autophagy. Phosphorylates and activates AKT1. Seems to play a role in energy balance regulation by sustaining a state of chronic, low-grade inflammation in obesity, wich leads to a negative impact on insulin sensitivity. Attenuates retroviral budding by phosphorylating the endosomal sorting complex required for transport-I (ESCRT-I) subunit VPS37C. Phosphorylates Borna disease virus (BDV) P protein.
TANK-binding kinase 1-binding protein 1 (TBKBP1, UniProt A7MCY6). Adapter protein which constitutively binds TBK1 and IKBKE playing a role in antiviral innate immunity.
TNF receptor-associated factor 2 (TRAF2, UniProt Q12933), EC 6.3.2.-. Regulates activation of NF-kappa-B and JNK and plays a central role in the regulation of cell survival and apoptosis. Required for normal antibody isotype switching from IgM to IgG. Has E3 ubiquitin-protein ligase activity and promotes 'Lys-63'-linked ubiquitination of target proteins, such as BIRC3, RIPK1 and TICAM1. Is an essential constituent of several E3 ubiquitin-protein ligase complexes, where it promotes the ubiquitination of target proteins by bringing them into contact with other E3 ubiquitin ligases. Regulates BIRC2 and BIRC3 protein levels by inhibiting their autoubiquitination and subsequent degradation; this does not depend on the TRAF2 RING-type zinc finger domain. Plays a role in mediating activation of NF-kappa-B by EIF2AK2/PKR. In complex with BIRC2 or BIRC3, promotes ubiquitination of IKBKE.

Enzyme or complex: Kinase maturation complex 2